GMP biosynthesis via salvage pathway in Escherichia coli O17:K52:H18 (strain UMN026 / ExPEC)

Class: Purine metabolism

Sub-pathway: GMP from guanine
Step 1 of 1: Xanthine-guanine phosphoribosyltransferase, gene gpt (ECUMN_0304), UniProt B7N8G9, EC 2.4.2.-, 2.4.2.22
  guanine + 5-phospho-alpha-D-ribose 1-diphosphate => GMP + diphosphate [RHEA:25424]
  xanthine + 5-phospho-alpha-D-ribose 1-diphosphate => XMP + diphosphate [RHEA:10800]
  hypoxanthine + 5-phospho-alpha-D-ribose 1-diphosphate => IMP + diphosphate [RHEA:17973]
  Cofactors: Mg(2+)
  Location: Cell inner membrane; Peripheral membrane protein
  Evidence for the pathway: by sequence model
